L-threonine biosynthesis in Haloarcula marismortui (strain ATCC 43049 / DSM 3752 / JCM 8966 / VKM B-1809) (Halobacterium marismortui)

Class: Amino-acid biosynthesis

Sub-pathway: L-threonine from L-aspartate
Step 4 of 5: Homoserine kinase, gene thrB (rrnAC3348), UniProt Q5UXG4, EC 2.7.1.39
  L-homoserine + ATP = O-phospho-L-homoserine + ADP + H(+) [RHEA:13985]
  Location: Cytoplasm
  Function: Catalyzes the ATP-dependent phosphorylation of L-homoserine to L-homoserine phosphate.
  Evidence for the pathway: by sequence model
